Relations of Homo sapiens COX6C in Comparative Toxicogenomics Database, through Pathway Commons
Gene-to-gene relations here were derived automatically, often by joining two papers through a shared chemical. They need not mean that one gene acts on the other.

COX6C has its expression controlled by BMAL1 [PMID 29061316, 30316844]; FGF2 [PMID 37664457]; NAT10 [PMID 35877022]; PON1 [PMID 21673326].
COX6C has its state changed by AQP7 [PMID 11972053, 32406909]; AQP9 [PMID 11972053, 19341753, 32406909]; AS3MT [PMID 28537708, 32406909]; CTSL [PMID 23968587, 32406909]; GSTO1 [PMID 16930657, 32406909]; PNP [PMID 12928150, 19248796, 32406909]; SLCO1B1 [PMID 16479312, 32406909].
COX6C is affected by (+)-epicatechin-3-O-gallate [PMID 29061316]; (-)-epigallocatechin 3-gallate [PMID 29061316]; 17beta-estradiol [PMID 23019147]; 4,4'-sulfonyldiphenol [PMID 34186270]; 5-fluorouracil [PMID 34151400]; Arsenic Trioxide [PMID 25258189]; Bisphenol B [PMID 34186270]; CD437 [PMID 12958071]; CGP 52608 [PMID 28238834]; Lactic Acid [PMID 30851411]; Resveratrol [PMID 23557933]; arsenite(3-) [PMID 32406909]; atrazine [PMID 22378314, 22982499]; benzo[a]pyrene [PMID 27901495]; bisphenol A [PMID 30903817, 34186270, 37567409]; bisphenol F [PMID 34186270]; chloropicrin [PMID 26352163]; cocaine [PMID 12629581]; dicrotophos [PMID 28302478]; disodium selenite [PMID 18175754]; diuron [PMID 35967413]; doxorubicin [PMID 29803840]; gallic acid [PMID 29061316]; gallocatechin [PMID 29061316]; hydrogen peroxide [PMID 29061316, 30316844].
COX6C is affected by ivermectin [PMID 32959892]; lipopolysaccharide [PMID 31059760]; paracetamol [PMID 25704631, 31059760]; perfluorooctanoic acid [PMID 26879310]; polyphenol [PMID 30316844]; sodium arsenite [PMID 29361514, 34032870]; tetrahydropalmatine [PMID 20109541]; thapsigargin [PMID 22378314]; tunicamycin [PMID 22378314]; valproic acid [PMID 23179753, 25979313]; zidovudine [PMID 7807166].
COX6C is in a complex with G3BP1; RORA.